1,4-dihydroxy-2-naphthoic acid
Homo sapiens, Comparative Toxicogenomics Database, MeSH C024023

Interactions in context:
- 1,4-dihydroxy-2-naphthoic acid binds to and results in increased activity of AHR protein (PMID 27837168)
- [1,4-dihydroxy-2-naphthoic acid binds to and results in increased activity of AHR protein] which results in increased expression of CYP1A1 mRNA (PMID 27837168)
- [1,4-dihydroxy-2-naphthoic acid binds to and results in increased activity of AHR protein] which results in increased expression of CYP1B1 mRNA (PMID 27837168)
- 1,4-dihydroxy-2-naphthoic acid binds to and results in increased activity of GPR35 protein (PMID 20826425)

Effects on cell and tissue processes:
- 1,4-dihydroxy-2-naphthoic acid results in increased negative regulation of cell population proliferation, in HEK293 Cells (PMID 29555536)
